nfat5a (ZFIN:ZDB-GENE-030131-6322)
Organism: Danio rerio
Type: Gene Ontology causal activity model

Annotated activities:
- nfat5a acts causally upstream of or within heart development [mutant phenotype: PMID 27368804]